1-monomyristin (cpd32389) in ModelSEED biochemistry

formula C17H34O4, charge 0, mass 302.453; SMILES CCCCCCCCCCCCCC(=O)OC[C@@H](O)CO; InChIKey DCBSHORRWZKAKO-INIZCTEOSA-N

Synonyms: (2S)-2,3-dihydroxypropyl tetradecanoate; 1-myristoyl-sn-glycerol; 1-tetradecanoyl-sn-glycerol; MG (14:0/0:0/0:0); alpha-monomyristin; glycerol myristate; glyceryl monomyristate; sn-1-tetradecanoylmonoglyceride

MetaCyc CPD-20406; ChEBI 75536

Formed in:
- H2O + 1-tetradecanoyl-sn-glycerol 3-phosphate => Phosphate + 1-monomyristin (rxn46471)
- H2O + 1-14:0-2-lysophosphatidylcholine => H+ + Phosphocholine + 1-monomyristin (rxn51293)
Consumed in:
- H2O + 1-monomyristin => H+ + Glycerol + Myristic acid (rxn51211)